Notch signaling pathway and their inhibitors
Targeting cancer stem cells: a new therapy to cure cancer patients. Yapeng Hu, et al. Am J Cancer Res. 2012;2(3):340-356. PMC3365812, Figure 2

The Notch signaling pathway and their inhibitors. Notch proteins (and ligands) contain extracellular EGF-like repeats, which interact with the DSL domain of ligands. Activation of Notch upon ligand binding is accompanied by proteolytic processing that releases an intracellular domain of Notch (NICD) from the membrane. The NICD contains the RAM23 domain (RAM), which enhances interaction with CSL protein, NLS (Nuclear Localization Signals), a CDC10/Ankyrin repeat domain ANK. Upon release, the NICD translocates to the nucleus and associates with the CSL family of DNA-binding proteins to form a transcriptional activator, that activate the expression of a set of target genes, including the E (spl) (Enhancer of Split) group and others. The compounds, DAPT, MK0752, RO4929097, PF-03084014, inhibit the Notch signaling pathways through the inhibition of γ-secretase.
